MNXR137325: Acyl-coenzyme A oxidase

Reaction: tetradecanoyl-CoA (MNXM1104283) + O2 (MNXM735438) = trans-2-C14-CoA (MNXM5955) + H2O2 (MNXM732620)
Not balanced or not checked.
Compounds:
- tetradecanoyl-CoA (MNXM1104283; chebi:57385), C35H58N7O17P3S, charge -4, SMILES CCCCCCCCCCCCCC(=O)SCCNC(=O)CCNC(=O)[C@H](O)C(C)(C)COP(=O)([O-])OP(=O)([O-])OC[C@H]1O[C@@H](N2C=NC3=C2N=CN=C3N)[C@H](O)[C@@H]1OP(=O)([O-])[O-]
- O2 (MNXM735438; chebi:15379), O2, charge 0, SMILES O=O
- trans-2-C14-CoA (MNXM5955; seedM:cpd16832)
- H2O2 (MNXM732620; chebi:16240), H2O2, charge 0, SMILES [H]OO[H]

The same reaction in each source database:
- ModelSEED rxn13064 (Acyl-coenzyme A oxidase; POX1_3): O2 + Myristoyl-CoA = H2O2 + trans-2-C14-CoA
